Causal activity model. Organism: Danio rerio.

1. activity of tgfbr2b [mutant phenotype: PMID 41629640]
   is causally upstream of or within negative regulation of BMP signaling pathway [mutant phenotype: PMID 41629640]

Gene products: tgfbr2b

Model: Negative regulation of BMP signaling pathway enabled by tgfbr2b Drer